cag pathogenicity island protein 12
KEGG ortholog K12097
Symbol: cag12

[Pathways]
  Epithelial cell signaling in Helicobacter pylori infection (map05120)

[Modules]
  Helicobacter pylori pathogenicity signature, cagA pathogenicity island (M00564)

[Functional classification]
  KEGG Orthology (KO) > Brite Hierarchies > Protein families: signaling and cellular processes > Secretion system
  Secretion system > Type IV secretion system > Cag pathogenicity island (PAI) protein

[Cross-references]
  TC: 3.A.7.12.1

[References]
  Kutter S et al. Protein subassemblies of the Helicobacter pylori Cag type IV secretion system revealed by localization and interaction studies. J Bacteriol 190:2161-71 (2008) doi:10.1128/JB.01341-07
  Fischer W et al. Systematic mutagenesis of the Helicobacter pylori cag pathogenicity island: essential genes for CagA translocation in host cells and induction of interleukin-8. Mol Microbiol 42:1337-48 (2001) doi:10.1046/j.1365-2958.2001.02714.x
